Causal activity model. Organism: Homo sapiens.

1. activity of NT5C2 [mutant phenotype: PMID 21873433]
   is causally upstream of or within IMP catabolic process [mutant phenotype: PMID 21873433]

2. 5'-nucleotidase activity, enabled by NT5C2 [mutant phenotype: PMID 21873433]

3. 5'-nucleotidase activity, enabled by NT5C2 [direct assay: PMID 9371705]
Other statements:
- 5'-nucleotidase activity
- NT5C2
- NT5C2 (located in cytosol) [direct assay: PMID 21873433]

Gene products: NT5C2

Model: NT5C2 (HGNC:8022)